# N1,N8-Bis(sinapoyl)spermidine
KEGG compound C21170
Also called: N1,N10-Disinapoyl spermidine

Properties
Formula: C29H39N3O8
Exact mass: 557.2737
Mol weight: 557.63

Reactions
2 Sinapoyl-CoA + Spermidine <=> 2 CoA + N1,N8-Bis(sinapoyl)spermidine (R11199, EC 2.3.1.248)

Cross-references
PubChem: 313369430
